A biochemical reaction

## Equation
Phosphatidylethanolamine + KDO2-lipid IVA <=> 1,2-Diacyl-sn-glycerol + PEtN-KDO2-lipid IV(A)

## Compounds
  Phosphatidylethanolamine (C00350, C7H12NO8PR2)
  1,2-Diacyl-sn-glycerol (C00641, C5H6O5R2)
  KDO2-lipid IVA (C06025, C84H154N2O37P2)
  PEtN-KDO2-lipid IV(A) (C21174)

## Substrate-product pairs
  Phosphatidylethanolamine / 1,2-Diacyl-sn-glycerol (RC00017)
  KDO2-lipid IVA / PEtN-KDO2-lipid IV(A) (RC00428)

This reaction is phosphatidylethanolamine:KDO2-lipid-IVA 7''-O-ethanolaminephosphotransferase.
KEGG reaction R11205

## Enzymes
  Kdo2-lipid A phosphoethanolamine 7''-transferase (EC 2.7.8.42)

## Orthologs
  KDO II ethanolaminephosphotransferase (eptB, K12975): E. coli eptB

## Cross-references
  RHEA: 46911
